An enzyme

## Reaction
* Cyclizes part of a (1->2)-beta-D-glucan chain by formation of a (1->2)-beta-D-glucosidic bond

Name of this enzyme: cyclic beta-1,2-glucan glucanotransferase
EC 2.4.1.397
Class: Transferases > Glycosyltransferases > Hexosyltransferases
Systematic name: (1->2)-beta-D-glucan:(1->2)-beta-D-glucan 2-beta-D-[(1->2)-beta-D-glucano]-transferase (cyclizing and configuration-retaining)

## Comment
* This enzyme is the cyclization domain of cyclic beta-1,2-glucan synthase. Enzymes from Brucella abortus and Thermoanaerobacter italicus were characterized. The cyclization domain of cyclic beta-1,2-glucan synthase is flanked by an N-terminal beta-1,2-glucosyltransferase domain (a UDP-alpha-D-glucose-dependent synthase, not EC 2.4.1.391) and a C-terminal beta-1,2-glucoside phosphorylase domain (cf. EC 2.4.1.333), with the former responsible for elongation and the latter for chain length control. The cyclization domain of Thermoanaerobacter italicus cyclizes linear oligosaccharides with a degree of polymerization (DP) of 21 or higher to produce cyclic glucans with DP 17 or higher. The cyclization domain also disproportionates linear beta-1,2-glucooligosaccharides without cycling. The entire cyclic beta-1,2-glucan synthase from Brucella abortus synthesizes cyclic beta-1,2-glucans with DP 17-22.

## Orthologs
* cyclic beta-1,2-glucan glucanotransferase (chvB, cgs, K13688)

## History
* EC 2.4.1.397 created 2024

## References
* Inon de Iannino N et al. Molecular cloning and characterization of cgs, the Brucella abortus cyclic beta(1-2) glucan synthetase gene: genetic complementation of Rhizobium meliloti ndvB and Agrobacterium tumefaciens chvB mutants. J Bacteriol 180:4392-400 (1998) PMID:9721274
* Guidolin LS et al. Functional mapping of Brucella abortus cyclic beta-1,2-glucan synthase: identification of the protein domain required for cyclization. J Bacteriol 191:1230-8 (2009) PMID:19074375
* Guidolin LS et al. Interaction network and localization of Brucella abortus membrane proteins involved in the synthesis, transport, and succinylation of cyclic beta-1,2-glucans. J Bacteriol 197:1640-8 (2015) PMID:25733613
* Tanaka N et al. Functional and structural analysis of a cyclization domain in a cyclic beta-1,2-glucan synthase. Appl Microbiol Biotechnol 108:187 (2024) PMID:38300345
